4,4',4''-(4-propyl-((1)H)-pyrazole-1,3,5-triyl) tris-phenol
Rattus norvegicus, Comparative Toxicogenomics Database, MeSH C486184

4,4',4''-(4-propyl-((1)H)-pyrazole-1,3,5-triyl) tris-phenol results in decreased expression of mRNA:
- Dhh, Gli1, Ihh, Nr2f2, Ptch1 (PMID 17109907)
- Ptger1, Ptger2, Ptger3, Ptger4, Ptgfr (PMID 22257560)
- Aqp9 (PMID 22114114)

4,4',4''-(4-propyl-((1)H)-pyrazole-1,3,5-triyl) tris-phenol results in increased expression of mRNA:
- C3, Pgr (PMID 12399409)
- Esr1 (PMID 21127968)

4,4',4''-(4-propyl-((1)H)-pyrazole-1,3,5-triyl) tris-phenol results in increased expression of protein:
- Esr2, Uqcrc2 (PMID 22070562)
- Klf4 (PMID 21484412)

4,4',4''-(4-propyl-((1)H)-pyrazole-1,3,5-triyl) tris-phenol results in increased phosphorylation of protein:
- Mapk1, Mapk3 (PMID 20870566)

4,4',4''-(4-propyl-((1)H)-pyrazole-1,3,5-triyl) tris-phenol affects the localization of protein:
- Esr2 (PMID 22070562)

4,4',4''-(4-propyl-((1)H)-pyrazole-1,3,5-triyl) tris-phenol results in decreased expression of protein:
- Kiss1 (PMID 19442818)

Interactions in context:
- 4,4',4''-(4-propyl-((1)H)-pyrazole-1,3,5-triyl) tris-phenol inhibits the reaction [[sodium arsenite results in increased abundance of Arsenic] which results in increased cleavage of CASP3 protein] (PMID 35993674)
- 4,4',4''-(4-propyl-((1)H)-pyrazole-1,3,5-triyl) tris-phenol binds to and results in increased activity of ESR1 protein (PMID 15910780, 22257560, 24782323)
- [4,4',4''-(4-propyl-((1)H)-pyrazole-1,3,5-triyl) tris-phenol binds to and results in increased activity of ESR1 protein] inhibits the reaction [Resveratrol results in decreased expression of PRL protein] (PMID 22104698)
- [4,4',4''-(4-propyl-((1)H)-pyrazole-1,3,5-triyl) tris-phenol binds to and results in increased activity of ESR1 protein] which results in decreased susceptibility to Resveratrol (PMID 22104698)
- [4,4',4''-(4-propyl-((1)H)-pyrazole-1,3,5-triyl) tris-phenol binds to and results in increased activity of ESR1 protein] which results in increased expression of SLC1A2 protein (PMID 24782323)
- 4,4',4''-(4-propyl-((1)H)-pyrazole-1,3,5-triyl) tris-phenol inhibits the reaction [[sodium arsenite results in increased abundance of Arsenic] which results in decreased expression of ESR1 protein] (PMID 35993674)
- [4,4',4''-(4-propyl-((1)H)-pyrazole-1,3,5-triyl) tris-phenol co-treated with GNRH1 protein] results in increased secretion of LH protein (PMID 19574278)
- 4,4',4''-(4-propyl-((1)H)-pyrazole-1,3,5-triyl) tris-phenol inhibits the reaction [[sodium arsenite results in increased abundance of Arsenic] which results in increased expression of GSK3B protein] (PMID 35993674)
- 4,4',4''-(4-propyl-((1)H)-pyrazole-1,3,5-triyl) tris-phenol inhibits the reaction [Lipopolysaccharides results in increased secretion of IL1A protein] (PMID 21127968)
- 4,4',4''-(4-propyl-((1)H)-pyrazole-1,3,5-triyl) tris-phenol inhibits the reaction [[sodium arsenite results in increased abundance of Arsenic] which results in increased expression of IL1A protein] (PMID 35993674)
- 4,4',4''-(4-propyl-((1)H)-pyrazole-1,3,5-triyl) tris-phenol inhibits the reaction [Lipopolysaccharides results in increased secretion of IL1B protein] (PMID 21127968)
- 4,4',4''-(4-propyl-((1)H)-pyrazole-1,3,5-triyl) tris-phenol inhibits the reaction [[sodium arsenite results in increased abundance of Arsenic] which results in increased expression of IL1B protein] (PMID 35993674)
- 4,4',4''-(4-propyl-((1)H)-pyrazole-1,3,5-triyl) tris-phenol inhibits the reaction [[sodium arsenite results in increased abundance of Arsenic] which results in increased expression of IL1R1 protein] (PMID 35993674)
- 4,4',4''-(4-propyl-((1)H)-pyrazole-1,3,5-triyl) tris-phenol inhibits the reaction [[sodium arsenite results in increased abundance of Arsenic] which results in increased phosphorylation of MAPT protein] (PMID 35993674)
- 4,4',4''-(4-propyl-((1)H)-pyrazole-1,3,5-triyl) tris-phenol inhibits the reaction [Lipopolysaccharides results in increased secretion of PTGS2 protein] (PMID 21127968)
- 2-(2-amino-3-methoxyphenyl)-4H-1-benzopyran-4-one inhibits the reaction [4,4',4''-(4-propyl-((1)H)-pyrazole-1,3,5-triyl) tris-phenol results in increased expression of SLC1A2 protein] (PMID 24782323)
- 2-(4-morpholinyl)-8-phenyl-4H-1-benzopyran-4-one inhibits the reaction [4,4',4''-(4-propyl-((1)H)-pyrazole-1,3,5-triyl) tris-phenol results in increased expression of SLC1A2 protein] (PMID 24782323)
- Fulvestrant inhibits the reaction [4,4',4''-(4-propyl-((1)H)-pyrazole-1,3,5-triyl) tris-phenol results in increased expression of SLC1A2 protein] (PMID 24782323)
- RTKI cpd inhibits the reaction [4,4',4''-(4-propyl-((1)H)-pyrazole-1,3,5-triyl) tris-phenol results in increased expression of SLC1A2 protein] (PMID 24782323)
- 4,4',4''-(4-propyl-((1)H)-pyrazole-1,3,5-triyl) tris-phenol inhibits the reaction [[Oxygen deficiency co-treated with Oxygen] results in decreased activity of SOD2 protein] (PMID 24465521)
- 4,4',4''-(4-propyl-((1)H)-pyrazole-1,3,5-triyl) tris-phenol inhibits the reaction [Estrogens deficiency results in decreased expression of SRSF7 mRNA] (PMID 30565903)
- 4,4',4''-(4-propyl-((1)H)-pyrazole-1,3,5-triyl) tris-phenol inhibits the reaction [Lipopolysaccharides results in increased secretion of TNF protein] (PMID 21127968)

Effects on cell and tissue processes:
- 4,4',4''-(4-propyl-((1)H)-pyrazole-1,3,5-triyl) tris-phenol inhibits the reaction [[sodium arsenite results in increased abundance of Arsenic] which results in decreased learning], in Hippocampus, Neurons (PMID 35993674)
- IL1RN protein inhibits the reaction [[4,4',4''-(4-propyl-((1)H)-pyrazole-1,3,5-triyl) tris-phenol results in increased abundance of sodium arsenite] which results in decreased learning], in Hippocampus, Neurons (PMID 35993674)
- 4,4',4''-(4-propyl-((1)H)-pyrazole-1,3,5-triyl) tris-phenol inhibits the reaction [[sodium arsenite results in increased abundance of Arsenic] which results in decreased memory], in Hippocampus, Neurons (PMID 35993674)
- 4,4',4''-(4-propyl-((1)H)-pyrazole-1,3,5-triyl) tris-phenol inhibits the reaction [[sodium arsenite results in increased abundance of Arsenic] which results in increased positive regulation of cysteine-type endopeptidase activity involved in execution phase of apoptosis], in Hippocampus, Neurons (PMID 35993674)
- IL1RN protein inhibits the reaction [[4,4',4''-(4-propyl-((1)H)-pyrazole-1,3,5-triyl) tris-phenol results in increased abundance of sodium arsenite] which results in increased positive regulation of cysteine-type endopeptidase activity involved in execution phase of apoptosis], in Hippocampus, Neurons (PMID 35993674)
- 4,4',4''-(4-propyl-((1)H)-pyrazole-1,3,5-triyl) tris-phenol inhibits the reaction [[sodium arsenite results in increased abundance of Arsenic] which results in increased positive regulation of hippocampal neuron apoptotic process], in Hippocampus, Neurons (PMID 35993674)
